EC 2.4.1.246: mannosylfructose-phosphate synthase (BRENDA)
Reaction: GDP-mannose + D-fructose 6-phosphate = GDP + beta-D-fructofuranosyl-alpha-D-mannopyranoside 6F-phosphate
Class: Transferases > Glycosyltransferases > Hexosyltransferases
Synonyms: MFPS
MetaCyc pathways: mannosylfructose biosynthesis

Protein in Agrobacterium tumefaciens: mfpsA (A7TZT2) [Torres 2007]
Substrates and products in Agrobacterium tumefaciens: GDP-mannose + D-fructose 6-phosphate -> GDP + beta-D-fructofuranosyl-alpha-D-mannopyranoside 6F-phosphate [Torres 2007]
Names used in Agrobacterium tumefaciens: MFPS [Torres 2007]

Protein in Agrobacterium tumefaciens C58 / ATCC 33970: mfpsA (A7TZT2) [Torres 2007]
Substrates and products in Agrobacterium tumefaciens C58 / ATCC 33970: GDP-mannose + D-fructose 6-phosphate -> GDP + beta-D-fructofuranosyl-alpha-D-mannopyranoside 6F-phosphate [Torres 2007]

References:
[Torres 2007] Torres, L.L.; Salerno, G.L. A metabolic pathway leading to mannosylfructose biosynthesis in Agrobacterium tumefaciens uncovers a family of mannosyltransferases (2007), Proc. Natl. Acad. Sci. USA, 104, 14318-14323.